RbkR regulon
Natrialba magadii ATCC 43099, RegPrecise 3

Biological process: Riboflavin biosynthesis
Effector: Flavin mononucleotide
Regulator family: [Other]
Regulator locus tag: Nmag_0941
Regulog: RbkR - Halobacteriales
Regulator type: Transcription factor
Size: 2 genes in 1 operons
Method: comparative genomics reconstruction; positions are relative to the first gene's start codon

Regulated operons:
Operon rbkR-ribB
  Sites: CCATAACAGTTCTGTGATGC at -67 (score 4.4); GCGTACCACATTCGGTACGC at -49 (score 5.8)
  rbkR (Nmag_0941): DNA-binding HTH domain in riboflavin kinase / CTP-dependent archaeal riboflavin kinase
  ribB (Nmag_0942): 3,4-dihydroxy-2-butanone 4-phosphate synthase
